The UPR mediators have versatile roles in different cell types either in the presence of balanced or unresolved ER stress
Endoplasmic reticulum stress regulates tumor growth and anti-tumor immunity: A promising opportunity for cancer immunotherapy. Eslam Mohamed, et al. Cancer Immunol Immunother. ;66(8):1069-1078. PMC5700458, F1

The UPR mediators have versatile roles in different cell types either in the presence of balanced or unresolved ER stress. Under physiological conditions, the balanced UPR is crucial for the development of cells with secretory functions as pancreatic β islets, hepatocytes and B lymphocytes. Also, the maturation and the antigen presenting capability of CD8α DCs require moderated activation of UPR that is mediated though IRE1α-XBP-1 pathway. Furthermore, the effect of the balanced UPR in the T cell development and function is emerging. An exaggerated form of UPR can be triggered by different stress factors associated with pathological conditions as infections, autoimmunity and cancer. Tumors cells either survive or undergo ICD depending on the degree of UPR severity. Tumor infiltrating myeloid cells (t-DC, TAM, and MDSC) are characterized by sustained and amplified UPR activity which converts them into immunosuppressive cells that promote tumor growth and invasion.

Automatic matches of the figure's words to Homo sapiens gene names (unchecked): XBP1, AN, STAT3
